Phosphorylated protein kinase C-like 1 (Protein kinase C-like 1, PKC1, UniProt P24583)

Organism: Saccharomyces cerevisiae S288C
Modifications: Phosphate on PKC1
EC: 2.7.11.13

Regulation
Serine/threonine-protein kinase PKH1 activates (+) Phosphorylated protein kinase C-like 1
Serine/threonine-protein kinase PKH2 activates (+) Phosphorylated protein kinase C-like 1
Serine/threonine-protein kinase PKH3 activates (+) Phosphorylated protein kinase C-like 1

Function
Protein serine/threonine kinase; essential for cell wall remodeling during growth; localized to sites of polarized growth and the mother-daughter bud neck; homolog of the alpha, beta, and gamma isoforms of mammalian protein kinase C (PKC). - Yeast Genome